3-methylarginine biosynthesis (MetaCyc pathway; reactions matched in BKMS-react)

1. S-adenosyl-L-methionine + 5-guanidino-2-oxopentanoate = S-adenosyl-L-homocysteine + 5-guanidino-3-methyl-2-oxopentanoate
   enzyme: 2-ketoarginine methyltransferase (EC 2.1.1.243)
   note: natural substrates
   ids: MetaCyc RXN-11456; BRENDA BR50031
2. L-arginine + 2-oxoglutarate = 2-oxo-5-guanidinopentanoate + L-glutamate
   enzyme:  (EC 2.6.1); branched-chain-amino-acid transaminase (EC 2.6.1.42) [Homo sapiens BCAT1, BCAT2; Mus musculus Bcat1, Bcat2; Saccharomyces cerevisiae S288C BAT1, BAT2; Escherichia coli K-12 ilvE; Arabidopsis thaliana BCAT1, BCAT2, BCAT3, BCAT5, BCAT6; Bacillus subtilis subsp. subtilis str. 168 ilvE, ilvK]; no enzyme assigned
   note: natural substrates
   ids: MetaCyc RXN-7564; SABIO-RK 13596; BRENDA BS356596
3. 5-guanidino-3-methyl-2-oxopentanoate + L-aspartate = 3-methylarginine + oxaloacetate
   enzyme:  (EC 2.6.1)
   note: natural substrates
   ids: MetaCyc RXN-11457
Gene names in square brackets are Swiss-Prot proteins with that EC number.